Curated chemical-gene interactions, Comparative Toxicogenomics Database
Organism: Drosophila melanogaster

Interactions in context:
- NACHRALPHA6 gene mutant form results in decreased susceptibility to the compound (PMID 19944756)

Compound: spinetoram (MeSH C548262)
